A compound

[Properties]
Formula: C20H31NO2S
Exact mass: 349.2076
Mol weight: 349.53

[Classification]
Anatomical Therapeutic Chemical (ATC) classification > C CARDIOVASCULAR SYSTEM > C04 PERIPHERAL VASODILATORS > C04A PERIPHERAL VASODILATORS > C04AX Other peripheral vasodilators > C04AX26 this compound

Name of this compound: Cetiedil
KEGG compound C13786

[Comment]
ATC code: C04AX26
Drug group: DG00291

[Cross-references]
CAS: 14176-10-4
PubChem: 854031
ChEBI: 34619
NIKKAJI: J8.485I
